RHEA:62944: (S,S)-2,5-di-(p-hydroxybenzyl)piperazine + reduced [NADPH--hemoprotein reductase] + O2 = (1S,8R,14S)-6,9-dioxo-15,17-diazatetracyclo[12.2.2.1(3,7).1(8,12)]icosa-3(20),4,6,10,12(19)-tetraen-7-ide + oxidized [NADPH--hemoprotein reductase] + 2 H2O + 2 H(+)

Participants:
- (S,S)-2,5-di-(p-hydroxybenzyl)piperazine [(S,S)-2,5-di-(p-hydroxybenzyl)piperazine(1+)]: CHEBI:145882; formula C18H23N2O2, charge 1; SMILES Oc1ccc(C[C@H]2C[NH2+][C@@H](Cc3ccc(O)cc3)CN2)cc1
- reduced [NADPH--hemoprotein reductase]: GENERIC:11964; reactive part FMNH2 (CHEBI:57618)
- O2 [dioxygen]: CHEBI:15379; formula O2, charge 0; SMILES O=O
- (1S,8R,14S)-6,9-dioxo-15,17-diazatetracyclo[12.2.2.1(3,7).1(8,12)]icosa-3(20),4,6,10,12(19)-tetraen-7-ide [(1S,8R,14S)-6,9-dioxo-15,17-diazatetracyclo[12.2.2.13,7.18,12]icosa-3(20),4,6,10,12(19)-tetraen-17-ium-7-ide]: CHEBI:146147; formula C18H20N2O2, charge 0; SMILES O=C1C=CC2=C[C@@H]1[c-]1cc(ccc1=O)C[C@H]1CN[C@H](C[NH2+]1)C2
- oxidized [NADPH--hemoprotein reductase]: GENERIC:11965; reactive part FMN (CHEBI:58210)
- 2 x H2O [water]: CHEBI:15377; formula H2O, charge 0; SMILES O
- 2 x H(+) [hydron]: CHEBI:15378; formula H, charge 1; SMILES [H+]
Reaction SMILES (left to right): OC1=CC=C(C[C@H]2C[NH2+][C@@H](CC3=CC=C(O)C=C3)CN2)C=C1.CC1=C(C)C=C2C(=C1)NC1=C(NC(=O)NC1=O)N2C[C@H](O)[C@H](O)[C@H](O)COP(=O)([O-])[O-].O=O>>[H][C@]12C=C(C=CC1=O)C[C@H]1C[NH2+][C@H](CN1)CC1=C[C-]2C(=O)C=C1.CC1=C(C)C=C2C(=C1)/N=C1/C(=O)[N-]C(=O)N=C1N2C[C@H](O)[C@H](O)[C@H](O)COP(=O)([O-])[O-].[H]O[H].[H]O[H].[H+].[H+]
Status: approved, chemically balanced.

Literature: PMID:27690412
